Organism: Aspergillus oryzae (strain ATCC 42149 / RIB 40) (Yellow koji mold)

Member: Dol-P-Man:Man(5)GlcNAc(2)-PP-Dol alpha-1,3-mannosyltransferase, gene alg3, UniProt Q2U6A4, EC 2.4.1.258
  an alpha-D-Man-(1->2)-alpha-D-Man-(1->2)-alpha-D-Man-(1->3)-[alpha-D-Man-(1->6)]-beta-D-Man-(1->4)-beta-D-GlcNAc-(1->4)-alpha-D-GlcNAc-diphospho-di-trans,poly-cis-dolichol + a di-trans,poly-cis-dolichyl beta-D-mannosyl phosphate => an alpha-D-Man-(1->2)-alpha-D-Man-(1->2)-alpha-D-Man-(1->3)-[alpha-D-Man-(1->3)-alpha-D-Man-(1->6)]-beta-D-Man-(1->4)-beta-D-GlcNAc-(1->4)-alpha-D-GlcNAc-diphospho-di-trans,poly-cis-dolichol + a di-trans,poly-cis-dolichyl phosphate + H(+) [RHEA:29527]
  Location: Endoplasmic reticulum membrane; Multi-pass membrane protein
  Function: Dol-P-Man:Man(5)GlcNAc(2)-PP-Dol alpha-1,3-mannosyltransferase that operates in the biosynthetic pathway of dolichol-linked oligosaccharides, the glycan precursors employed in protein asparagine (N)-glycosylation. The assembly of dolichol-linked oligosaccharides begins on the cytosolic side of the endoplasmic reticulum membrane and finishes in its lumen. The sequential addition of sugars to dolichol pyrophosphate produces dolichol-linked oligosaccharides containing fourteen sugars, including two GlcNAcs, nine mannoses and three glucoses. Once assembled, the oligosaccharide is transferred from the lipid to nascent proteins by oligosaccharyltransferases. In the lumen of the endoplasmic reticulum, adds the first dolichyl beta-D-mannosyl phosphate derived mannose in an alpha-1,3 linkage to Man(5)GlcNAc(2)-PP-dolichol to produce Man(6)GlcNAc(2)-PP-dolichol.
  Evidence for the pathway: by similarity
Member: Dolichyl pyrophosphate Glc1Man9GlcNAc2 alpha-1,3-glucosyltransferase, gene alg8, UniProt Q2UB20, EC 2.4.1.265
  an alpha-D-Glc-(1->3)-alpha-D-Man-(1->2)-alpha-D-Man-(1->2)-alpha-D-Man-(1->3)-[alpha-D-Man-(1->2)-alpha-D-Man-(1->3)-[alpha-D-Man-(1->2)-alpha-D-Man-(1->6)]-alpha-D-Man-(1->6)]-beta-D-Man-(1->4)-beta-D-GlcNAc-(1->4)-alpha-D-GlcNAc-diphospho-di-trans,poly-cis-dolichol + a di-trans,poly-cis-dolichyl beta-D-glucosyl phosphate => an alpha-D-Glc-(1->3)-alpha-D-Glc-(1->3)-alpha-D-Man-(1->2)-alpha-D-Man-(1->2)-alpha-D-Man-(1->3)-[alpha-D-Man-(1->2)-alpha-D-Man-(1->3)-[alpha-D-Man-(1->2)-alpha-D-Man-(1->6)]-alpha-D-Man-(1->6)]-beta-D-Man-(1->4)-beta-D-GlcNAc-(1->4)-alpha-D-GlcNAc-diphospho-di-trans,poly-cis-dolichol + a di-trans,poly-cis-dolichyl phosphate + H(+) [RHEA:31307]
  Location: Endoplasmic reticulum membrane; Multi-pass membrane protein
  Evidence for the pathway: by similarity
Member: Mannosyl-oligosaccharide alpha-1,2-mannosidase 1B, gene mns1B, UniProt Q2ULB2, EC 3.2.1.113
  N(4)-(alpha-D-Man-(1->2)-alpha-D-Man-(1->2)-alpha-D-Man-(1->3)-[alpha-D-Man-(1->2)-alpha-D-Man-(1->3)-[alpha-D-Man-(1->2)-alpha-D-Man-(1->6)]-alpha-D-Man-(1->6)]-beta-D-Man-(1->4)-beta-D-GlcNAc-(1->4)-beta-D-GlcNAc)-L-asparaginyl-[protein] (N-glucan mannose isomer 9A1,2,3B1,2,3) + 4 H2O = N(4)-(alpha-D-Man-(1->3)-[alpha-D-Man-(1->3)-[alpha-D-Man-(1->6)]-alpha-D-Man-(1->6)]-beta-D-Man-(1->4)-beta-D-GlcNAc-(1->4)-beta-D-GlcNAc)-L-asparaginyl-[protein] (N-glucan mannose isomer 5A1,2) + 4 beta-D-mannose [RHEA:56008]
  N(4)-(alpha-D-Man-(1->2)-alpha-D-Man-(1->2)-alpha-D-Man-(1->3)-[alpha-D-Man-(1->3)-[alpha-D-Man-(1->2)-alpha-D-Man-(1->6)]-alpha-D-Man-(1->6)]-beta-D-Man-(1->4)-beta-D-GlcNAc-(1->4)-beta-D-GlcNAc)-L-asparaginyl-[protein] (N-glucan mannose isomer 8A1,2,3B1,3) + 3 H2O = N(4)-(alpha-D-Man-(1->3)-[alpha-D-Man-(1->3)-[alpha-D-Man-(1->6)]-alpha-D-Man-(1->6)]-beta-D-Man-(1->4)-beta-D-GlcNAc-(1->4)-beta-D-GlcNAc)-L-asparaginyl-[protein] (N-glucan mannose isomer 5A1,2) + 3 beta-D-mannose [RHEA:56028]
  Cofactors: Ca(2+), Mg(2+)
  Location: Cytoplasmic vesicle lumen
  Function: Involved in the maturation of Asn-linked oligosaccharides. Progressively trims alpha-1,2-linked mannose residues from Man(9)GlcNAc(2) to produce Man(5)GlcNAc(2).
  Evidence for the pathway: by similarity

Pathway: protein glycosylation (protein modification) in Aspergillus oryzae (strain ATCC 42149 / RIB 40) (Yellow koji mold).
